Curated chemical-gene interactions, Comparative Toxicogenomics Database
Organism: Homo sapiens

The compound results in increased activity of protein:
- ADRB2 (PMID 34601065)
- REN (PMID 9209250)

The compound results in increased expression of protein:
- EPO (PMID 9209250)
- REN (PMID 2829953)

The compound results in increased phosphorylation of protein:
- ADRB2 (PMID 14722251)

The compound results in increased expression of mRNA:
- EDNRB (PMID 16340002)

The compound results in decreased secretion of protein:
- LEP (PMID 11022189)

Interactions in context:
- the compound binds to and results in increased activity of ADRB1 protein (PMID 14730417)
- [the compound binds to and results in increased activity of ADRB1 protein] which results in increased abundance of Cyclic AMP (PMID 14730417)
- the compound inhibits the reaction [cyanopindolol binds to ADRB1 protein] (PMID 14730417)
- the compound binds to and results in increased activity of ADRB2 protein (PMID 14730417, 16980553)
- [the compound binds to and results in increased activity of ADRB2 protein] which results in decreased abundance of Potassium (PMID 8102213)
- [the compound binds to and results in increased activity of ADRB2 protein] which results in increased abundance of Cyclic AMP (PMID 14730417, 16980553)
- [the compound binds to and results in increased activity of ADRB2 protein] which results in increased phosphorylation of and results in increased activity of MAPK1 protein (PMID 16980553)
- [the compound binds to and results in increased activity of ADRB2 protein] which results in increased phosphorylation of and results in increased activity of MAPK3 protein (PMID 16980553)
- the compound inhibits the reaction [cyanopindolol binds to ADRB2 protein] (PMID 14730417)
- ICI 118551 inhibits the reaction [the compound results in increased activity of ADRB2 protein] (PMID 34601065)
- the compound binds to and results in increased activity of ADRB3 protein (PMID 14730417)
- [the compound binds to and results in increased activity of ADRB3 protein] which results in increased abundance of Cyclic AMP (PMID 14730417)
- the compound inhibits the reaction [cyanopindolol binds to ADRB3 protein] (PMID 14730417)
- CAT protein inhibits the reaction [[MPO protein co-treated with Hydrogen Peroxide] results in increased oxidation of the compound] (PMID 19462961)
- the compound inhibits the reaction [Tobacco Smoke Pollution analog results in increased expression of CXCL8 mRNA] (PMID 22363678)
- the compound inhibits the reaction [Tobacco Smoke Pollution analog results in increased secretion of CXCL8 protein] (PMID 22363678)
- Ascorbic Acid inhibits the reaction [[MPO protein co-treated with Hydrogen Peroxide] results in increased oxidation of the compound] (PMID 19462961)
- Glutathione inhibits the reaction [[MPO protein co-treated with Hydrogen Peroxide] results in increased oxidation of the compound] (PMID 19462961)
- [MPO protein co-treated with Hydrogen Peroxide] results in increased oxidation of the compound (PMID 19462961)
- Sodium Azide inhibits the reaction [[MPO protein co-treated with Hydrogen Peroxide] results in increased oxidation of the compound] (PMID 19462961)
- Sodium Cyanide inhibits the reaction [[MPO protein co-treated with Hydrogen Peroxide] results in increased oxidation of the compound] (PMID 19462961)

Effects on cell and tissue processes:
- the compound affects cAMP metabolic process, in Bronchi, Epithelial Cells, Cell Line, Transformed (PMID 39118833)
- [the compound affects cAMP metabolic process] which results in increased abundance of Cyclic AMP, in Bronchi, Epithelial Cells, Cell Line, Transformed (PMID 39118833)
- Vehicle Emissions inhibits the reaction [[the compound affects cAMP metabolic process] which results in increased abundance of Cyclic AMP], in Bronchi, Epithelial Cells, Cell Line, Transformed (PMID 39118833)
- the compound inhibits the reaction [Calcimycin results in increased histamine secretion mediated by immunoglobulin], in Leukocytes (PMID 2446520)
- [the compound results in increased activity of ADRB2 protein] which results in increased positive regulation of CREB transcription factor activity, in HEK293 Cells (PMID 34601065)
- ICI 118551 inhibits the reaction [[the compound results in increased activity of ADRB2 protein] which results in increased positive regulation of CREB transcription factor activity], in HEK293 Cells (PMID 34601065)

Compound: Fenoterol (MeSH D005280)
